A KEGG ortholog group

Functional classification
  KEGG Orthology (KO) > Brite Hierarchies > Protein families: signaling and cellular processes > Transporters
  Transporters > ABC transporters, prokaryotic type > ABC-2 type and other transporters > Polyether ionophore transporter

This ortholog is polyether ionophore transport system permease protein.
KEGG ortholog K25149
Symbol: narB

Genes in model organisms
  Mycobacterium tuberculosis H37Rv: Rv1217c

Cross-references
  COG: COG3559
  TC: 3.A.1.126.3 3.A.1.126.4 3.A.1.126.5

References
  Naemi AO et al. NarAB Is an ABC-Type Transporter That Confers Resistance to the Polyether Ionophores Narasin, Salinomycin, and Maduramicin, but Not Monensin. Front Microbiol 11:104 (2020) doi:10.3389/fmicb.2020.00104
